hsa-miR-200b-5p
Type: microRNA
Organism: Homo sapiens
Identifier: URS000012A1DD_9606

Targets:
1. hsa-miR-200b-5p (microRNA) represses the expression of VEGFA by post transcriptional regulation. PMID 25301739
2. hsa-miR-200b-5p (microRNA) represses the expression of WNT1 by post transcriptional regulation. PMID 23851184